# 4-(3-Hydroxy-2-naphthyl)-2-oxobut-3-enoic acid
KEGG compound C16210

Properties:
- Formula: C14H10O4
- Exact mass: 242.0579
- Mol weight: 242.23

Reactions:
- 4-(3-Hydroxy-2-naphthyl)-2-oxobut-3-enoic acid + 2 H2O <=> 3-Hydroxy-2-naphthoate + Pyruvate (R07692)
- 4-(3-Hydroxy-2-naphthyl)-2-oxobut-3-enoic acid <=> 6,7-Benzocoumarin (R07693)
- 1,2-Anthracenediol + Oxygen <=> 4-(3-Hydroxy-2-naphthyl)-2-oxobut-3-enoic acid (R07701, EC 1.13.11.-)

Pathways:
- Polycyclic aromatic hydrocarbon degradation (map00624)
- Metabolic pathways (map01100)
- Microbial metabolism in diverse environments (map01120)

Cross-references:
- PubChem: 47205518
- ChEBI: 80381
- J-GLOBAL: J2.798.860A
